Organism: Salmonella paratyphi A (strain ATCC 9150 / SARB42)

Sub-pathway: N-formimidoyl-L-glutamate from L-histidine
Step 1 of 3: Histidine ammonia-lyase, gene hutH (SPA1961), UniProt Q5PG61, EC 4.3.1.3
  L-histidine = trans-urocanate + NH4(+) [RHEA:21232]
  Location: Cytoplasm
  Evidence for the pathway: by sequence model
Step 3 of 3: Imidazolonepropionase, gene hutI (SPA1965), UniProt Q5PG58, EC 3.5.2.7
  4-imidazolone-5-propanoate + H2O = N-formimidoyl-L-glutamate [RHEA:23660]
  Cofactors: Zn(2+), Fe(3+)
  Location: Cytoplasm
  Function: Catalyzes the hydrolytic cleavage of the carbon-nitrogen bond in imidazolone-5-propanoate to yield N-formimidoyl-L-glutamate. It is the third step in the universal histidine degradation pathway.
  Evidence for the pathway: by sequence model

Sub-pathway: L-glutamate from N-formimidoyl-L-glutamate (hydrolase route)
Step 1 of 1: Formimidoylglutamase, gene hutG (SPA1964), UniProt Q5PG59, EC 3.5.3.8
  N-formimidoyl-L-glutamate + H2O = formamide + L-glutamate [RHEA:22492]
  Cofactors: Mn(2+)
  Function: Catalyzes the conversion of N-formimidoyl-L-glutamate to L-glutamate and formamide.
  Evidence for the pathway: by sequence model

Pathway: L-histidine degradation into L-glutamate (amino-acid degradation) in Salmonella paratyphi A (strain ATCC 9150 / SARB42).
